MNXR105414: ATP-binding Cassette (ABC)

Reaction: H(+) [side 1] + ADP [side 1] + chenodeoxycholate [side 2] + phosphate [side 1] = ATP [side 1] + chenodeoxycholate [side 1] + H2O [side 1]
Mass and charge balanced. Transport between compartments.
Compounds:
- H(+) (MNXM1; mnx:PROTON), H, charge 1, SMILES [H+]
- ADP (MNXM40333; chebi:456216), C10H12N5O10P2, charge -3, SMILES NC1=NC=NC2=C1N=CN2[C@@H]1O[C@H](COP(=O)([O-])OP(=O)([O-])[O-])[C@@H](O)[C@H]1O
- chenodeoxycholate (MNXM727182; chebi:36234), C24H39O4, charge -1, SMILES C[C@H](CCC(=O)[O-])[C@H]1CC[C@H]2[C@@H]3[C@H](O)C[C@@H]4C[C@H](O)CC[C@]4(C)[C@H]3CC[C@]12C
- phosphate (MNXM9; chebi:43474), HO4P, charge -2, SMILES [H]OP(=O)([O-])[O-]
- ATP (MNXM3; chebi:30616), C10H12N5O13P3, charge -4, SMILES NC1=NC=NC2=C1N=CN2[C@@H]1O[C@H](COP(=O)([O-])OP(=O)([O-])OP(=O)([O-])[O-])[C@@H](O)[C@H]1O
- H2O (WATER; mnx:WATER), H2O, charge 0, SMILES [H]O[H]
EC numbers: 3.A.1.208.2

The same reaction in each source database:
- BiGG r0993 (ATP-binding Cassette (ABC)): ADP C10H12N5O10P2 [cytosol] + H+ [cytosol] + Phosphate [cytosol] + Chenodeoxycholate [extracellular] = ATP C10H12N5O13P3 [cytosol] + H2O H2O [cytosol] + Chenodeoxycholate [cytosol]
- VMH r0993: Water [cytosol] + ATP [cytosol] + chenodeoxycholate [cytosol] => h [cytosol] + ADP [cytosol] + hydrogenphosphate [cytosol] + chenodeoxycholate [extracellular]
